MNXR175984: HIF hydroxylase

Reaction: HIF-Alpha + 2-oxoglutarate + O2 = CO2 + 3-hydroxy-L-asparagine-HIF-Alpha + succinate
Not balanced or not checked.
Compounds:
- HIF-Alpha (MNXM11815; seedM:cpd27217)
- 2-oxoglutarate (MNXM1368744; chebi:16810), C5H4O5, charge -2, SMILES O=C([O-])CCC(=O)C(=O)[O-]
- O2 (MNXM735438; chebi:15379), O2, charge 0, SMILES O=O
- CO2 (MNXM13; chebi:16526), CO2, charge 0, SMILES O=C=O
- 3-hydroxy-L-asparagine-HIF-Alpha (MNXM14567; seedM:cpd22060)
- succinate (MNXM25; chebi:30031), C4H4O4, charge -2, SMILES O=C([O-])CCC(=O)[O-]
EC numbers: 1.14.11.30 (hypoxia-inducible factor-asparagine dioxygenase)

The same reaction in each source database:
- ModelSEED rxn21634 (HIF hydroxylase; RXN-11321.c; hypoxia-inducible factor-L-asparagine, 2-oxoglutarate:oxygen oxidoreductase (4-hydroxylating); hypoxia-inducible factor-asparagine dioxygenase): O2 + 2-Oxoglutarate + HIF-Alpha = CO2 + Succinate + 3-hydroxy-L-asparagine-HIF-Alpha
